# 60 kDa lysophospholipase (gene ASPG, UniProt Q86U10, HMDBP07300, locus 14q32.33); also called L-asparaginase, L-asparagine amidohydrolase, PAF acetylhydrolase, Platelet-activating factor acetylhydrolase

Organism: Homo sapiens
Type: enzyme
EC: 3.1.1.5, 3.5.1.1, 3.1.1.47
Location: Cytoplasmic
General function: Involved in asparaginase activity
Specific function: Exhibits lysophospholipase, transacylase, PAF acetylhydrolase and asparaginase activities.
Domains: Ank (PF00023), Asparaginase (PF00710)

## Reactions
2-lysophosphatidylcholine + Water = Glycerophosphocholine + a carboxylate (experimental data)
1-alkyl-2-acetyl-sn-glycero-3-phosphocholine + Water = 1-alkyl-sn-glycero-3-phosphocholine + Acetic acid (experimental data)

## Associated metabolites
LysoPC(18:1(9Z)/0:0); LysoPC(10:0/0:0); LysoPC(14:0/0:0); LysoPC(14:1(9Z)/0:0); LysoPC(15:0/0:0); LysoPC(16:0/0:0); LysoPC(16:1(9Z)/0:0); LysoPC(18:0/0:0); LysoPC(18:1(11Z)/0:0); LysoPC(18:2(9Z,12Z)/0:0); LysoPC(18:3(6Z,9Z,12Z)/0:0); LysoPC(18:3(9Z,12Z,15Z)/0:0); LysoPC(18:4(6Z,9Z,12Z,15Z)/0:0); LysoPC(20:0/0:0); LysoPC(20:1(11Z)/0:0); LysoPC(20:2(11Z,14Z)/0:0); LysoPC(20:3(5Z,8Z,11Z)/0:0); LysoPC(20:3(8Z,11Z,14Z)/0:0); LysoPC(20:4(5Z,8Z,11Z,14Z)/0:0); LysoPC(20:4(8Z,11Z,14Z,17Z)/0:0); LysoPC(20:5(5Z,8Z,11Z,14Z,17Z)/0:0); LysoPC(22:0/0:0); LysoPC(22:1(13Z)/0:0); LysoPC(22:2(13Z,16Z)/0:0); LysoPC(22:4(7Z,10Z,13Z,16Z)/0:0); LysoPC(22:5(4Z,7Z,10Z,13Z,16Z)/0:0); LysoPC(22:5(7Z,10Z,13Z,16Z,19Z)/0:0); LysoPC(22:6(4Z,7Z,10Z,13Z,16Z,19Z)/0:0); LysoPC(24:0/0:0); LysoPC(24:1(15Z)/0:0); LysoPC(P-16:0/0:0); LysoPC(P-18:1(9Z)/0:0); LysoPC(0:0/18:0); L-Asparagine; Glycerophosphocholine; LysoPC(17:0/0:0); LysoPC(O-18:0/0:0); Tridecanoic acid; Myristic acid; Palmitic acid; Heptadecanoyl CoA; Stearic acid; Arachidonic acid; Arachidic acid; Heptadecanoic acid; Pentadecanoic acid; Water; L-Aspartic acid; Ammonia; Acetic acid

## Gene Ontology
Biological process: phospholipid metabolic process; lipid catabolic process; asparagine metabolic process
Function: asparaginase activity; hydrolase activity, acting on carbon-nitrogen (but not peptide) bonds, in linear amides; catalytic activity; hydrolase activity; hydrolase activity, acting on carbon-nitrogen (but not peptide) bonds
Molecular function: 1-alkyl-2-acetylglycerophosphocholine esterase activity; lysophospholipase activity; asparaginase activity
Process: cellular amino acid metabolic process; metabolic process; cellular metabolic process; cellular amino acid and derivative metabolic process

## References
PMID 15489334, PMID 12508121